11-hydroxyferruginol,[reduced NADPH---hemoprotein reductase]:oxygen oxidoreductase
KEGG reaction R11973

[Equation]
11-Hydroxyferruginol + 3 [Reduced NADPH---hemoprotein reductase] + 3 Oxygen <=> Carnosic acid + 3 [Oxidized NADPH---hemoprotein reductase] + 4 H2O

[Compounds]
H2O (C00001, H2O)
Oxygen (C00007, O2)
[Reduced NADPH---hemoprotein reductase] (C03024)
[Oxidized NADPH---hemoprotein reductase] (C03161)
11-Hydroxyferruginol (C21796, C20H30O2)
Carnosic acid (C21818, C20H28O4)

[Substrate-product pairs]
11-Hydroxyferruginol / Carnosic acid (RC01952)

[Pathways]
Diterpenoid biosynthesis (map00904)
Biosynthesis of secondary metabolites (map01110)

[Enzymes]
carnosic acid synthase (EC 1.14.14.61)

[Orthologs]
carnosic acid synthase (CYP76AK6, K22638)

[Cross-references]
RHEA: 55435
